Ligand: rovelizumab
Type: antibody

Targets:
integrin, alpha L subunit (antigen CD11A (p180), lymphocyte function-associated antigen 1; alpha polypeptide) [ITGAL] (antibody, binding, selective; human; PMID 9784282, 11140880)
integrin, beta 2 subunit (complement component 3 receptor 3 and 4 subunit) [ITGB2] (antibody, binding, selective; human; PMID 9784282, 11140880)